cyp142 (Steroid C26-monooxygenase, P9WPL5), Mycobacterium tuberculosis H37Rv
============================================================

Lipid metabolism enzyme curated in SwissLipids (SLP:000001011). Curated reactions: 8.

- O2 + cholest-4-en-3-one + NADPH + H+ => H2O + NADP+ + (25R)-3-oxocholest-4-en-26-ol [RHEA:43913]
- (25R)-3-oxocholest-4-en-26-ol + NADPH + H+ + O2 => 2 H2O + (25R)-3-oxocholest-4-en-26-al + NADP+ [RHEA:43917]
- NADPH + O2 + (25R)-3-oxocholest-4-en-26-al => H2O + (25R)-Delta(4)-dafachronate + NADP+ [RHEA:43921]
- O2 + NADPH + H+ + cholesterol => NADP+ + 26-hydroxycholesterol + H2O [RHEA:43837]
- 2 H+ + 26-hydroxycholesterol + O2 + 2 reduced [adrenodoxin] => 2 H2O + (3beta)-hydroxy-cholest-5-en-26-al + 2 oxidized [adrenodoxin] [RHEA:43841]
- (3beta)-hydroxy-cholest-5-en-26-al + O2 + NADPH => NADP+ + H2O + (3beta)-hydroxy-cholest-5-en-26-oate [RHEA:43845]
- 1 O2 + 1 (25S)-3-oxocholest-4-en-26-ol + 2 H+ + 2 reduced [adrenodoxin] => 2 H2O + 1 (25S)-3-oxocholest-4-en-26-al + 2 oxidized [adrenodoxin] [RHEA:51569]
- 1 O2 + 1 (25S)-3-oxocholest-4-en-26-al + 2 reduced [adrenodoxin] + 1 H+ => 1 H2O + 1 (25S)-Delta4-dafachronate + 2 oxidized [adrenodoxin] [RHEA:51573]